Dach1 (dachshund family transcription factor 1)
Mus musculus, TRRUST v2

Content: regulatory links found by sentence-based text mining and checked by hand

Repressed targets (4):
- Ccnd1 (cyclin D1): PMID 25322986
- Cxcl15 (C-X-C motif chemokine ligand 15): PMID 18467491
- Nanog (Nanog homeobox): PMID 20937839
- Sox2 (SRY (sex determining region Y)-box 2): PMID 20937839

Targets, direction not stated (3):
- Cdkn1b (cyclin dependent kinase inhibitor 1B): PMID 20869363
- Klf4 (Kruppel-like transcription factor 4 (gut)): PMID 20937839
- Lin28a (lin-28 homolog A): PMID 20937839
